Possible Homo sapiens genes, matched automatically to the figure's text: OGT, TXNIP, NLRP3, OGA, IL16, IL1B

Caption: Implication of hexosamine biosynthetic pathway on the NLRP3 inflammasome. A fraction of glucose flux is metabolized by the hexosamine biosynthetic pathway to synthesize UDP-GlcNAc. OGT uses UDP-GlcNAc to O-GlcNAcylate TxNIP. This modification increases TxNIP-NLRP3 interaction. The formation of the TxNIP-NLRP3-ASC oligomer complex activates Caspase 1. Once activated, Caspase 1 cleaves the inactive form pro-IL1β to the biologically active form IL1β.
Paper: O-GlcNacylation Links TxNIP to Inflammasome Activation in Pancreatic β Cells. Gaelle Filhoulaud, et al. Front Endocrinol (Lausanne). 2019;10:291. PMC6536593, F5
Pathway figure: Implication of hexosamine biosynthetic pathway on the NLRP3 inflammasome
